Permethrin
Caenorhabditis elegans, Comparative Toxicogenomics Database, MeSH D026023

Permethrin results in increased expression of mRNA:
- chk-1 (PMID 30763314)

Permethrin results in increased expression of protein:
- chk-1 (PMID 30763314)

Effects on cell and tissue processes:
- CEP-1 protein affects the reaction [Permethrin results in increased apoptotic process], in Germ Cells (PMID 30763314)
- Permethrin results in increased apoptotic process, in Germ Cells (PMID 30763314)
- Permethrin affects diakinesis, in Oocytes, Cell Nucleus (PMID 30763314)
- Permethrin affects meiotic chromosome separation, in Gonads (PMID 30763314)
- Permethrin results in decreased meiotic DNA double-strand break processing, in Oocytes, Cell Nucleus (PMID 30763314)
- Permethrin affects meiotic spindle organization, in Embryo, Nonmammalian (PMID 30763314)
- Permethrin inhibits the reaction [1-nonanol affects olfactory behavior] (PMID 39836634)
- Permethrin results in decreased oviposition (PMID 30763314)
- Permethrin results in increased programmed DNA elimination by chromosome breakage, in Oocytes, Cell Nucleus (PMID 30763314)
- Permethrin inhibits the reaction [1-nonanol affects response to odorant] (PMID 39836634)
